MNXR175173: xenobiotic-transporting ATPase

Reaction: H(+) [side 1] + ADP [side 1] + piericidin A [side 2] + phosphate [side 1] = ATP [side 1] + piericidin A [side 1] + H2O [side 1]
Mass and charge balanced. Transport between compartments.
EC numbers: 3.6.3.44 (Transferred entry: 7.6.2.2)

The same reaction in each source database:
- ModelSEED rxn18871 (xenobiotic-transporting ATPase; 3.6.3.44-RXN.ce.metaexp.CPD0-1233_CPD0-1233; ATP phosphohydrolase (steroid-exporting); ATP phosphohydrolase (xenobiotic-exporting); MDR protein; P-glycoprotein; PDR protein; multidrug-resistance protein; pleiotropic-drug-resistance protein; steroid-transporting ATPase): H2O [inside] + ATP [inside] + piericidin A [inside] = ADP [inside] + Phosphate [inside] + H+ [inside] + piericidin A [outside]
